Caption: Schematic of the anti-AS mechanism of NL-SDT. ROS-dependent activation of autophagy through the AMPK–mTORC1 signaling pathway is induced by NL-SDT, which enhances M1-to-M2 shift, cholesterol efflux, and anti-inflammatory reactions.
Paper: Non-lethal sonodynamic therapy facilitates the M1-to-M2 transition in advanced atherosclerotic plaques via activating the ROS–AMPK–mTORC1–autophagy pathway. Yang Yang, et al. Redox Biol. 2020 May;32:101501. PMC7078437, Fig. 8
Pathway figure: The anti-AS mechanism of NL-SDT
